EID1 (EP300 interacting inhibitor of differentiation 1)
Homo sapiens, CollecTRI2

Regulator class: transcription cofactor
Content: signed links from curated resources and from text mining of abstracts (ExTRI2); counts in brackets are statements of an increase or a decrease

Activated targets (6):
- CITED1 (Cbp/p300 interacting transactivator with ED-rich tail 1): ExTRI2; PMID 26643909
- CYP19A1 (cytochrome P450 family 19 subfamily A member 1): ExTRI2; PMID 18639541
- NR1I3 (nuclear receptor subfamily 1 group I member 3): ExTRI2; PMID 14963109
- PPARGC1A (PPARG coactivator 1 alpha): ExTRI2; PMID 20541531
- TFAM (transcription factor A, mitochondrial): ExTRI2; PMID 26643909
- UCP1 (uncoupling protein 1): ExTRI2 (2 up, 0 down); PMID 20541531, 26643909

Repressed targets (7):
- EGR1 (early growth response 1): ExTRI2, NTNU Curated; PMID 24619556
- GPD2 (glycerol-3-phosphate dehydrogenase 2): ExTRI2 (0 up, 3 down); PMID 32056205
- MYOD1 (myogenic differentiation 1): ExTRI2 (0 up, 2 down); PMID 11073990
- NR0B2 (nuclear receptor subfamily 0 group B member 2): ExTRI2 (0 up, 3 down); PMID 16288980, 24379397
- PPARG (peroxisome proliferator activated receptor gamma): ExTRI2; PMID 20541531
- RB1 (RB transcriptional corepressor 1): ExTRI2 (0 up, 2 down); PMID 20541531
- SF1 (splicing factor 1): ExTRI2 (0 up, 2 down); PMID 18182853

Targets with no sign in the literature, given a positive sign by the database's default rules (1):
- TFAP2A (transcription factor AP-2 alpha): ExTRI2; PMID 26643909
